Reversal of drug resistance by planetary ball milled (PBM) nanoparticle loaded with resveratrol and docetaxel in prostate cancer
Reversal of drug resistance by planetary ball milled (PBM) nanoparticle loaded with resveratrol and docetaxel in prostate cancer. Santosh Kumar Singh, et al. Cancer Lett. ;427:49-62. PMC5953846, F8

The active efflux of the chemotherapeutic drugs through ABC transporters plays a major role in cancer cells in resisting chemotherapy. The figure summarizes the mechanism by which ATP-binding cassette transporter genes, ABCB1 (P-gp or MDR1), ABCC1 (MRP1) and ABCG2 were overexpressed in docetaxel (DTX) drug resistance PCa cells. The encapsulation of resveratrol in nanoparticles can accumulate within the cells without being recognized by ABC transporters and release the drugs by lysosomal degradation modulating apoptotic pathway with the up-regulation of pro-(BAX, BAK) and down-regulation of anti-apoptotic (BCL-2, BCL-XL) molecules in the tumor cells. Inhibiting the expression of survivin (an attractive target in cancer therapy) activates effector Caspases (Caspase-3) that results in re-sensitizing the cells to apoptosis. Moreover, the binding of NPs to the transcriptional factor such as NF-kB inhibits the expression of various genes contributing cell survival, progression, and proliferation of the tumor cells. This, in turn, affects the expression of proliferation and inflammatory marker (COX-2) associated with NF-kB pathway and induces apoptosis by inhibiting drug resistance PCa cells.

Candidate Homo sapiens genes, from OCR of the figure and alias matching: NPS, ABCC1, FADD, BAX, ABCG2, ABCB1
